CDC2-PCNA-CCNB1-GADD45G complex

Organism: Homo sapiens

Subunits:
G2/mitotic-specific cyclin-B1 (CCNB1, UniProt P14635). Essential for the control of the cell cycle at the G2/M (mitosis) transition.
Cell division protein kinase 1 (CDK1, UniProt P06493), EC 2.7.11.22; 2.7.11.23. Plays a key role in the control of the eukaryotic cell cycle. It is required in higher cells for entry into S-phase and mitosis. p34 is a component of the kinase complex that phosphorylates the repetitive C-terminus of RNA polymerase II
Growth arrest and DNA damage-inducible protein GADD45 gamma (GADD45G, UniProt O95257). Involved in the regulation of growth and apoptosis. Mediates activation of stress-responsive MTK1/MEKK4 MAPKKK.
Proliferating cell nuclear antigen (PCNA, UniProt P12004)